C20,20 CDP-archaeol biosynthesis

Organisms with evidence: Archaeoglobus fulgidus, Methanosarcina acetivorans, Methanothermobacter marburgensis, Methanothermobacter thermautotrophicus, Methanothermobacter thermautotrophicus Delta H
Source: MetaCyc
The source copy stores no step order; order and directions below are inferred from shared metabolites.

Reactions in order:
1. glycerone phosphate + NAD(P)H + H+ => sn-glycerol 1-phosphate + NAD(P)+ (EC 1.1.1.261; 1.1.1.261-RXN)
   enzyme: glycerol-1-phosphate dehydrogenase [Methanothermobacter thermautotrophicus], encoded by egsA (MTH_610); activated by Zn2+ (allosteric), K+ (allosteric)
2. sn-glycerol 1-phosphate + geranylgeranyl diphosphate => 3-(O-geranylgeranyl)-sn-glycerol 1-phosphate + diphosphate (EC 2.5.1.41; 2.5.1.41-RXN)
   enzyme: phosphoglycerol geranylgeranyltransferase [Methanothermobacter thermautotrophicus], encoded by MTH_552; activated by Mn2+ (allosteric), Zn2+ (allosteric), Mg2+ (allosteric)
3. 3-(O-geranylgeranyl)-sn-glycerol 1-phosphate + geranylgeranyl diphosphate => 2,3-bis-O-(geranylgeranyl)-sn-glycerol 1-phosphate + diphosphate (EC 2.5.1.42; 2.5.1.42-RXN)
   enzyme: geranylgeranylglycerol-phosphate geranylgeranyltransferase [Methanothermobacter thermautotrophicus], encoded by MTH_1098; activated by Mg2+ (allosteric); located in plasma membrane
4. 2,3-bis-O-(geranylgeranyl)-sn-glycerol 1-phosphate + 16 reduced ferredoxin [iron-sulfur] cluster + 16 H+ => 2,3-bis-O-phytanyl-sn-glycerol 1-phosphate + 16 oxidized ferredoxin [iron-sulfur] cluster (EC 1.3.7.11; RXN-14399)
   enzyme: 2,3-di-O-geranylgeranyl-sn-glycerol 1-phosphate reductase [Archaeoglobus fulgidus], encoded by AF_0464; cofactors: FAD
   enzyme: 2,3-bis-O-(geranylgeranyl)-sn-glycerol 1-phosphate reductase [Methanosarcina acetivorans], encoded by MA_1484
5. 2,3-bis-O-phytanyl-sn-glycerol 1-phosphate + CTP + H+ => saturated CDP-archaeol + diphosphate (EC 2.7.7.67; RXN-14400)
   no enzyme is linked to this step in the database
6. 2,3-bis-O-(geranylgeranyl)-sn-glycerol 1-phosphate + CTP + H+ => unsaturated CDP-archaeol + diphosphate (EC 2.7.7.67; RXN-9995)
   enzyme: unsaturated CDP-archaeol synthase [Methanothermobacter thermautotrophicus], encoded by carS (MTH_832); activated by Mg2+ (allosteric), K+ (allosteric); located in plasma membrane
   enzyme: CDP-archaeol synthase [Archaeoglobus fulgidus], encoded by carS (AF_1740); cofactors: Mg2+
   follows step 3

Genes (6): egsA, MTH_552, MTH_1098, AF_0464, MA_1484, carS

Identifier: PWY-6349
Pathway class: Phospholipid Biosynthesis
Part of: archaetidylserine and archaetidylethanolamine biosynthesis; archaetidylinositol biosynthesis
Expected taxonomic range: Archaea
References: PMID 8408023, 358256, 17347520, 9419225, 19558961, 10960477, 12562787, 8586635, 9973362

Summary:
General Background

One of the most striking physiological differences between the archaea and other organisms is the structure of their membrane lipids. The most exclusive feature of archaeal phospholipids is their sn-glycerol 1-phosphate backbone, which is an enantiomer of the sn-glycerol 3-phosphate used by bacteria and eukaryotic organisms. It has been suggested that archaea and bacteria were differentiated by the occurrence of cells enclosed by membranes of phospholipids with sn-glycerol 1-phosphate and sn-glycerol 3-phosphate as a backbone, respectively [PMID 9419225].

Other features that are unique to archaeal phospholipids include side chains that are derivatives of isoprenoid alcohols rather than fatty acids, which are linked by ether linkages (rather than ester linkages) to the glycerophosphate backbone [PMID 358256]. The isoprenoids are usually modified by saturation of the double bonds - a modification that is believed to increase the ability of the lipids to survive the extreme conditions that archaea often face. Another unique feature is the occurrence of bipolar lipids with a tetraether core, which are present in significant numbers in archaeal species.

In contrast to these differences, most of the polar head groups of archaeal phospholipids are similar to those found in the other kingdoms - ethanolamine, L-serine, glycerol, myo-inositol and choline [PMID 17347520].

The major polar lipids of the archaeon Methanothermobacter thermautotrophicus are L-serine, ethanolamine, or myo-inositol-containing di- and tetraether type phospholipids and phosphoglycolipids, and gentiobiose-containing di- and tetraether type glycolipids. Examples of non-glycosylated lipids include archaetidylserine, archaetidylethanolamine, archaetidylinositol and archaetidylglycerol.

About This Pathway

CDP-archaeol, either in its unsaturated form or its saturated form, is expected to be the common precursor of biosynthesis of all the archaeal phospholipids, analogous to CDP-diacylglycerol in bacteria. The pathway leading to the synthesis of CDP-archaeol has been partially characterized in the organisms Methanothermobacter thermautotrophicus and Methanothermobacter marburgensis. The four enzymes catalyzing the steps leading to CDP-archaeol have been studied in vitro and are well characterized [PMID 8586635, 8408023, 10960477, 12562787]. A large part of this pathway (up to 2,3-bis-O-(geranylgeranyl)-sn-glycerol 1-phosphate) has been reconstructed in Escherichia coli using cloned genes from Archaeoglobus fulgidus [PMID 19558961].

The pathway starts with the reduction of glycerone phosphate, an intermediate of glycolysis, to sn-glycerol 1-phosphate by the enzyme, G-1-P dehydrogenase. Activity of this enzyme or presence of the the genes encoding it have been detected in all archaeal species studied so far [PMID 9973362]. In the next two steps, two molecules of geranylgeranyl diphosphate are bound to the sn-glycerol 1-phosphate backbone through two ether bonds at the sn-2 and -3 positions. The product of these additions is 2,3-bis-O-(geranylgeranyl)-sn-glycerol 1-phosphate (unsaturated archaetidate). This intermediate can be reduced to 2,3-bis-O-phytanyl-sn-glycerol 1-phosphate (saturated archaetidate) by the enzyme 2,3-bis-O-geranylgeranyl-sn-glycero-phospholipid reductase. Either form of archaetidate can be activated by CTP (catalyzed by CDP-archaeol synthase) to form the corresponding form of CDP-archaeol, which is modified by different enzymes to form the final lipids, as described in archaetidylinositol biosynthesis and archaetidylserine and archaetidylethanolamine biosynthesis.

This pathway is analogous to the bacterial pathway of CDP-diacylglycerol Biosynthesis, from which it differs in the use of sn-glycerol 1-phosphate, the formation of ether bonds, and the nature of the hydrocarbon chains.
